Tetrahydrofolate biosynthesis in Porphyromonas gingivalis (strain ATCC BAA-308 / W83)

Class: Cofactor biosynthesis

Sub-pathway: 2-amino-4-hydroxy-6-hydroxymethyl-7,8-dihydropteridine diphosphate from 7,8-dihydroneopterin triphosphate
Step 4 of 4: 2-amino-4-hydroxy-6-hydroxymethyldihydropteridine pyrophosphokinase, gene folK (PG_1541), UniProt P0C936, EC 2.7.6.3
  6-hydroxymethyl-7,8-dihydropterin + ATP = (7,8-dihydropterin-6-yl)methyl diphosphate + AMP + H(+) [RHEA:11412]
  Function: Catalyzes the transfer of pyrophosphate from adenosine triphosphate (ATP) to 6-hydroxymethyl-7,8-dihydropterin, an enzymatic step in folate biosynthesis pathway.
  Evidence for the pathway: by similarity
